antimycin intermediate 1-[AntC non-ribosomal peptide synthase] (cpd48788) in ModelSEED biochemistry

formula C26H38N5O13PR2S, charge 0; SMILES *[NH2+][C@@H](COP(=O)([O-])OCC(C)(C)[C@@H](O)C(=O)NCCC(=O)NCCSC(=O)[C@@H](NC(=O)c1cccc(NC=O)c1O)[C@@H](C)O)C(*)=O

MetaCyc Intermediate-1-AntC

Formed in:
- 3-formamidosalicyl-[AntG acyl-carrier protein] + an L-threonyl-[AntC non-ribosomal peptide synthase] <=> H+ + a holo [AntG acyl-carrier protein] + antimycin intermediate 1-[AntC non-ribosomal peptide synthase] (rxn58133)
Consumed in:
- NADPH + H+ + antimycin intermediate 1-[AntC non-ribosomal peptide synthase] + pyruvoyl-[AntC non-ribosomal peptide synthase] <=> NADP + an [AntC non-ribosomal peptide synthase] + antimycin intermediate 2-[AntC non-ribosomal peptide synthase] (rxn57795)